R 115866
Homo sapiens, Comparative Toxicogenomics Database, MeSH C406527

R 115866 results in decreased activity of protein:
- CYP26A1 (PMID 25492813)

Interactions in context:
- R 115866 inhibits the reaction [CYP26A1 protein results in increased metabolism of Tretinoin] (PMID 35650141)
- [R 115866 results in decreased activity of CYP26A1 protein] which results in decreased chemical synthesis of 4-hydroxyretinoic acid (PMID 25492813)
- [R 115866 results in decreased activity of CYP26A1 protein] which results in decreased chemical synthesis of 4-oxoretinoic acid (PMID 25492813)
- [R 115866 results in decreased activity of CYP26A1 protein] which results in decreased metabolism of Tretinoin (PMID 25492813)
- [[R 115866 results in decreased activity of CYP26A1 protein] which results in decreased metabolism of Tretinoin] which results in decreased chemical synthesis of 4-hydroxyretinoic acid (PMID 25492813)
- [[R 115866 results in decreased activity of CYP26A1 protein] which results in decreased metabolism of Tretinoin] which results in decreased chemical synthesis of 4-oxoretinoic acid (PMID 25492813)
- [R 115866 results in decreased activity of CYP26B1 protein] which results in increased activity of Tretinoin (PMID 20606468)

Effects on cell and tissue processes:
- [R 115866 results in decreased activity of CYP26B1 protein] promotes the reaction [Tretinoin results in decreased cell population proliferation], in Aorta, Muscle, Smooth, Vascular, Cells, Cultured (PMID 20606468)
